Pathway figure: ER stress responses to RNA viruses, heat and osmotic stress, and stress-related hormones in plants
Paper: Endoplasmic Reticulum Plays a Critical Role in Integrating Signals Generated by Both Biotic and Abiotic Stress in Plants. Chang-Jin Park, et al. Front Plant Sci. 2019;10:399. PMC6458287, F1

Caption: ER stress responses to RNA viruses, heat and osmotic stress, and stress-related hormones in plants. Under biotic/abiotic conditions, BiP dissociates from IRE1 to bind unfolded proteins that accumulate in the ER. Activated IRE1 splices bZIP60 mRNA (bZIP60), resulting in a frame shift that generates a bZIP60 variant (bZIP60-S) targeted to the nucleus. When BiP is sequestered away, bZIP17/28 transcription factors are released from the ER to the Golgi apparatus, where they are cleaved. The cytosol-facing regions of bZIP17/28 are transported from the Golgi apparatus to the nucleus. After translocation, bZIP transcription factors upregulate the expression of stress response genes. Expression of bZIP60 is increased by viral infection. SA induces IRE1-mediated splicing of bZIP60 mRNA and proteolytic processing of bZIP28. SA regulates the expression of stress response genes via an NPR1-depenedent pathway. ABA promotes proteolytic processing of bZIP17. Dashed arrows indicate yet-uncharacterized molecular pathways.
